MNXR206948: reaction in the MetaNetX namespace

Reaction: 3-Hydroxy-2,6-dimethyl-5-methylene-heptanoyl-CoA = trans-2-Methyl-5-isopropylhexa-2,5-dienoyl-CoA + 4 H(+) + H2O
Mass and charge balanced.
Compounds:
- 3-Hydroxy-2,6-dimethyl-5-methylene-heptanoyl-CoA (MNXM1104611; keggC:C11947), C31H52N7O18P3S, charge 0, SMILES C=C(CC(O)C(C)C(=O)SCCNC(=O)CCNC(=O)[C@H](O)C(C)(C)COP(=O)(O)OP(=O)(O)OC[C@H]1O[C@@H](N2C=NC3=C2N=CN=C3N)[C@H](O)[C@@H]1OP(=O)(O)O)C(C)C
- trans-2-Methyl-5-isopropylhexa-2,5-dienoyl-CoA (MNXM1560762; vmhM:t2m26dcoa), C31H46N7O17P3S, charge -4, SMILES C=C(C/C=C(/C)C(=O)SCCN=C([O-])CCN=C([O-])[C@H](O)C(C)(C)COP(=O)(O)OP(=O)(O)OC[C@H]1O[C@@H](N2C=NC3=C(N)N=CN=C32)C(O)[C@H]1OP(=O)([O-])[O-])C(C)C
- H(+) (MNXM1; mnx:PROTON), H, charge 1, SMILES [H+]
- H2O (WATER; mnx:WATER), H2O, charge 0, SMILES [H]O[H]

The same reaction in each source database:
- VMH T2M26DCOAHLm: Water + trans-2-Methyl-5-isopropylhexa-2,5-dienoyl-CoA => 3-Hydroxy-2,6-dimethyl-5-methylene-heptanoyl-CoA
- VMH T2M26DCOAHLx: Water + trans-2-Methyl-5-isopropylhexa-2,5-dienoyl-CoA => 3-Hydroxy-2,6-dimethyl-5-methylene-heptanoyl-CoA
